An enzyme

Reaction
* L-altarate = 5-dehydro-4-deoxy-D-glucarate + H2O

Reactions in KEGG
* L-Altarate <=> 5-Dehydro-4-deoxy-D-glucarate + H2O (R11075)

Substrates
* L-altarate

Products
* 5-dehydro-4-deoxy-D-glucarate; H2O

Name of this enzyme: L-talarate dehydratase
EC 4.2.1.156
Class: Lyases > Carbon-oxygen lyases > Hydro-lyases
Systematic name: L-altarate hydro-lyase (5-dehydro-4-deoxy-D-glucarate-forming)
Also called: L-talarate hydro-lyase

Comment
* Requires Mg2+. The enzyme, isolated from the bacteria Salmonella typhimurium and Polaromonas sp. JS666, also has activity with galactarate (cf. EC 4.2.1.42, galactarate dehydratase).

Orthologs
* L-talarate/galactarate dehydratase (talrD-galrD, K20023)

History
* EC 4.2.1.156 created 2015

References
* Yew WS et al. Evolution of enzymatic activities in the enolase superfamily: L-talarate/galactarate dehydratase from Salmonella typhimurium LT2. Biochemistry 46:9564-77 (2007) PMID:17649980
